# Uncharacterized sigma-54-dependent transcriptional regulator YgeV (ygeV, b2869, UniProt Q46802)

Organism: Escherichia coli K-12 MG1655
General function: transcription, DNA-templated

## Gene Ontology
Function: ATP binding; intracellular; phosphorelay response regulator activity; phosphorelay signal transduction system; regulation of transcription, DNA-templated; sequence-specific DNA binding; sequence-specific DNA binding transcription factor activity; transcription regulatory region DNA binding; transcription, DNA-templated